MNXR160389: Transport of 1-Heptadecanoylglycerophosphocholine

Reaction: H(+) (MNXM1) [side 1] + ADP (MNXM40333) [side 1] + 1-heptadecanoyl-sn-glycero-3-phosphocholine (MNXM60745) [side 2] + phosphate (MNXM9) [side 1] = ATP (MNXM3) [side 1] + 1-heptadecanoyl-sn-glycero-3-phosphocholine (MNXM60745) [side 1] + H2O (WATER) [side 1]
Mass and charge balanced. Transport between compartments.

The same reaction in each source database:
- BiGG PCHOLHEP_HSABCt (Transport of 1-Heptadecanoylglycerophosphocholine): ADP C10H12N5O10P2 [cytosol] + H+ [cytosol] + Phosphate [cytosol] + 1-Heptadecanoylglycerophosphocholine [extracellular] = ATP C10H12N5O13P3 [cytosol] + H2O H2O [cytosol] + 1-Heptadecanoylglycerophosphocholine [cytosol]
- VMH PCHOLHEP_HSABCt: Water [cytosol] + ATP [cytosol] + 1-Heptadecanoylglycerophosphocholine [cytosol] => h [cytosol] + ADP [cytosol] + hydrogenphosphate [cytosol] + 1-Heptadecanoylglycerophosphocholine [extracellular]
